DNA ligase (NAD+) (EC 6.5.1.2): catalytic mechanism

DNA ligases catalyse the formation of phosphodiester bonds at single-strand breaks in double stranded DNA and are required in DNA replication, repair and recombination. DNA ligases are also used extensively for in vitro DNA manipulation and cloning techniques. Eukaryotic, viral and achaebacteria encoded enzyme al require ATP, where as NAD+ requiring DNA ligases are found exclusively in eubacteria.
Reference protein: DNA ligase, ligA (Q9ZHI0) of Thermus filiformis
Reaction: DNA polyanion (CHEBI:83828) + DNA polyanion (CHEBI:83828) + NAD(1-) (CHEBI:57540) => DNA polyanion (CHEBI:83828) + NMN(-) (CHEBI:14649) + adenosine 5'-monophosphate(2-) (CHEBI:456215)

Mechanism proposal 1 (rating 3 of 3): The overall mechanism involves three reversible steps. The nicked DNA substrate is formed by annealing two short oligonucleotides to a longer complementary oligonucleotide. First, a covalently adenylated enzyme intermediate is formed by the transfer of the adenylate group of NAD+ to the E-amino group of Lys116. Second, the adenylate moiety is transferred from the enzyme to the 5'-terminal phosphate on one of the oligomers (oligomer A). Finally, a phosphodiester bond is formed by a nucleophilic attack of the 3'-hydroxyl terminus of the other oligomer (oligomer B) on the activated 5'-phosphoryl group of oligomer A in an Sn2 like mechanism with a pentavalent phosphorous transition state. Two Mg(2+) binding sites have been identified within the catalytic site (although the metals are not present in the pdb 1dgs) . The positive charge stabilises the developing negative charge of the pentavalent transition state and also the charged reaction intermediates.
Step 1. 
References: Identification of essential residues in Thermus thermophilus DNA ligase (PMID:8760897); Structural and mechanistic conservation in DNA ligases (PMID:11058099)

Catalytic residues:
- Lys118 (Lys116 in PDB 1dgs chain A, CATH 3.30.1490.70): covalent catalysis
- Glu116 (Glu114 in PDB 1dgs chain A, CATH 3.30.1490.70): electrostatic stabiliser
- Asp120 (Asp118 in PDB 1dgs chain A, CATH 3.30.1490.70): electrostatic stabiliser
- Tyr226 (Tyr221 in PDB 1dgs chain A, CATH 3.30.470.30): electrostatic stabiliser
- Cys409 (Cys406 in PDB 1dgs chain A): metal ligand
- Cys412 (Cys409 in PDB 1dgs chain A): metal ligand
- Cys425 (Cys422 in PDB 1dgs chain A): metal ligand
- Cys430 (Cys427 in PDB 1dgs chain A): metal ligand
- Lys315 (Lys312 in PDB 1dgs chain A): electrostatic stabiliser
